MNXR182057: quinone reductase

Reaction: NADH (MNXM10) + menaquinone-10 (MNXM19276) + H(+) (MNXM1) = menaquinol-10 (MNXM12229) + NAD(+) (MNXM8)
Mass and charge balanced.
Compounds:
- NADH (MNXM10; chebi:57945), C21H27N7O14P2, charge -2, SMILES NC(=O)C1=CN([C@@H]2O[C@H](COP(=O)([O-])OP(=O)([O-])OC[C@H]3O[C@@H](N4C=NC5=C4N=CN=C5N)[C@H](O)[C@@H]3O)[C@@H](O)[C@H]2O)C=CC1
- menaquinone-10 (MNXM19276; metacycM:CPD-9719), C61H88O2, charge 0, SMILES CC(C)=CCC/C(C)=C/CC/C(C)=C/CC/C(C)=C/CC/C(C)=C/CC/C(C)=C/CC/C(C)=C/CC/C(C)=C/CC/C(C)=C/CC/C(C)=C/CC1=C(C)C(=O)C2=C(C=CC=C2)C1=O
- H(+) (MNXM1; mnx:PROTON), H, charge 1, SMILES [H+]
- menaquinol-10 (MNXM12229; chebi:84544), C61H90O2, charge 0, SMILES CC(C)=CCC/C(C)=C/CC/C(C)=C/CC/C(C)=C/CC/C(C)=C/CC/C(C)=C/CC/C(C)=C/CC/C(C)=C/CC/C(C)=C/CC/C(C)=C/CC1=C(C)C(O)=C2C=CC=CC2=C1O
- NAD(+) (MNXM8; chebi:57540), C21H26N7O14P2, charge -1, SMILES NC(=O)C1=CC=C[N+]([C@@H]2O[C@H](COP(=O)([O-])OP(=O)([O-])OC[C@H]3O[C@@H](N4C=NC5=C4N=CN=C5N)[C@H](O)[C@@H]3O)[C@@H](O)[C@H]2O)=C1
EC numbers: 1.6.5.2 (NAD(P)H dehydrogenase (quinone))

The same reaction in each source database:
- ModelSEED rxn36817 (quinone reductase; DT-diaphorase; NAD(P)H dehydrogenase; NAD(P)H dehydrogenase (quinone); NAD(P)H menadione reductase; NAD(P)H-quinone dehydrogenase; NAD(P)H-quinone oxidoreductase; NAD(P)H2 dehydrogenase (quinone); NAD(P)H: (quinone-acceptor)oxidoreductase; NAD(P)H: menadione oxidoreductase; NAD(P)H:(quinone-acceptor) oxidoreductase; NAD(P)H:quinone oxidoreductase; NADH-menadione reductase; NQO1; NQOR-RXN.c.metaexp.CPD-12127_CPD-9719_NAD_NADH; QR1; dehydrogenase, reduced nicotinamide adenine dinucleotide (phosphate, quinone); diaphorase; flavoprotein NAD(P)H-quinone reductase; menadione oxidoreductase; menadione reductase; naphthoquinone reductase; p-benzoquinone reductase; phylloquinone reductase; reduced NAD(P)H dehydrogenase; reduced nicotinamide-adenine dinucleotide (phosphate) dehydrogenase; viologen accepting pyridine nucleotide oxidoreductase; vitamin K reductase; vitamin-K reductase): NADH + H+ + MK-10 = NAD + MKH2-10
- ModelSEED rxn36895 (quinone reductase; DT-diaphorase; NAD(P)H dehydrogenase; NAD(P)H dehydrogenase (quinone); NAD(P)H menadione reductase; NAD(P)H-quinone dehydrogenase; NAD(P)H-quinone oxidoreductase; NAD(P)H2 dehydrogenase (quinone); NAD(P)H: (quinone-acceptor)oxidoreductase; NAD(P)H: menadione oxidoreductase; NAD(P)H:(quinone-acceptor) oxidoreductase; NAD(P)H:quinone oxidoreductase; NADH-menadione reductase; NQO1; NQOR-RXN.d.metaexp.CPD-12127_CPD-9719_NAD_NADH; QR1; dehydrogenase, reduced nicotinamide adenine dinucleotide (phosphate, quinone); diaphorase; flavoprotein NAD(P)H-quinone reductase; menadione oxidoreductase; menadione reductase; naphthoquinone reductase; p-benzoquinone reductase; phylloquinone reductase; reduced NAD(P)H dehydrogenase; reduced nicotinamide-adenine dinucleotide (phosphate) dehydrogenase; viologen accepting pyridine nucleotide oxidoreductase; vitamin K reductase; vitamin-K reductase): NADH + H+ + MK-10 = NAD + MKH2-10
